Pathway figure: Therapeutic potential of vitamins as nutrients in food for anti-inflammatory and anti-oxidative stress in liver fibrosis diseases
Paper: The therapeutic potential of vitamins as nutrients in food for anti-inflammatory and anti-oxidative stress in liver fibrosis diseases. Wanze Feng, et al. Front Nutr. 2026 Mar 27;13(NA). PMC13066785, F3

Caption: Mechanism diagram of the anti liver fibrosis effect of dietary vitamins (Vitamin A and its metabolites and RXRα exert anti-hepatic fibrosis effects by regulating Ca MKKβ-mediated activation of AMPKα, manifested as inflammatory response and decreased ROS, and inhibition of HSCs activation. Vitamin D antagonizes the TGF-β/Smad signaling through the VDR-RXR complex, inhibits the activation of HSCs and the generation of ECM, suppresses the NF-κB pathway in macrophages, reduces the release of pro-inflammatory factors, upregulates the expression of TXNIP to eliminate ROS, and thereby improves the progression of liver fibrosis diseases. Vitamin E mainly exerts its anti-fibrotic effect by inhibiting the activation of hematopoietic stem cells and HSCs through its antioxidant properties, suppressing inflammatory signaling pathways such as JNK/c-Jun, and reducing inflammatory responses. Vitamin K inhibits liver inflammation and apoptosis by activating PXR receptors, and indirectly inhibits liver fibrosis by inhibiting ferroptosis. Vitamin C can directly remove ROS, regulate inflammatory signaling pathways such as TGF-β1 signaling, inhibit the activation of HSCs and the expression of collagen, thereby inhibiting liver fibrosis. Vitamin B12 and folic acid participate in the prevention and treatment of liver fibrosis indirectly through their key coenzyme roles in the one-carbon metabolism. They maintain the normal conversion of homocysteine (Hcy), ensure the methylation reactions mediated by S-adenosylmethionine (SAMe), and promote the synthesis of glutathione (GSH), thereby stabilizing cellular functions at the metabolic level, indirectly improving the redox balance of cells and inhibiting the formation of inflammatory microenvironments
